Possible Homo sapiens genes, matched automatically to the figure's text: AGO2

Caption: Simplified schematic view of cholesterol and ergosterol biosynthesis pathway in animals and yeast. Statins target the highly conserved catalytic site of HMGCR to inhibiting of cholesterol and ergosterol synthesis. Azoles, like fluconazole, target fungal lanosterol 14α demethylase to inhibit ergosterol synthesis.
Paper: Simvastatin Efficiently Reduces Levels of Alzheimer’s Amyloid Beta in Yeast. Sudip Dhakal, et al. Int J Mol Sci. 2019 Jul;20(14):3531. PMC6678968, F1
Pathway figure: Simplified schematic view of cholesterol and ergosterol biosynthesis pathway in animals and yeast
